MNXR118441: reaction in the MetaNetX namespace

Reaction: hyperxanthone E (MNXM105665) + diphosphate (MNXM11) = dimethylallyl diphosphate (MNXM132) + 2,4,6-trihydroxybenzophenone (MNXM34486)
Not balanced or not checked.
Compounds:
- hyperxanthone E (MNXM105665; chebi:66058), C18H16O6, charge 0, SMILES CC1(C)CCC2=C(O1)C(O)=CC1=C2C(=O)C2=C(O)C=C(O)C=C2O1
- diphosphate (MNXM11; chebi:33019), HO7P2, charge -3, SMILES [H]OP(=O)([O-])OP(=O)([O-])[O-]
- dimethylallyl diphosphate (MNXM132; chebi:57623), C5H9O7P2, charge -3, SMILES CC(C)=CCOP(=O)([O-])OP(=O)([O-])[O-]
- 2,4,6-trihydroxybenzophenone (MNXM34486; chebi:77765), C13H9O4, charge -1, SMILES O=C(C1=CC=CC=C1)C1=C(O)C=C(O)C=C1[O-]

The same reaction in each source database:
- ModelSEED rxn46464: DMAPP + 2,4,6-Trihydroxybenzophenone = PPi + 5,9,11-trihydroxy-3,3-dimethyl-2,3-dihydropyrano[3,2-a]xanthen-12(1H)-one
